PBRM1: innate immunity interactions
Curated in InnateDB. Organism: Homo sapiens.

- EED interacts with PBRM1 (physical association). anti bait coimmunoprecipitation, epithelial cell, prostate gland, PMID 24457600; affinity chromatography technology, PMID 24457600